A biochemical reaction

## Equation
Tetracenomycin B2 + 2 Oxygen + H2O + 2 NADPH + 2 H+ <=> 8-Demethyltetracenomycin C + 2 NADP+ + 2 H2O

## Compounds
* H2O (C00001, H2O)
* NADPH (C00005, C21H30N7O17P3)
* NADP+ (C00006, C21H29N7O17P3)
* Oxygen (C00007, O2)
* H+ (C00080, H)
* Tetracenomycin B2 (C12378, C22H16O8)
* 8-Demethyltetracenomycin C (C12379, C22H18O11)

## Substrate-product pairs
* NADPH / NADP+ (RC00001)
* Tetracenomycin B2 / 8-Demethyltetracenomycin C (RC02681)

## Pathways
* Biosynthesis of type II polyketide products (map01057)
* Metabolic pathways (map01100)
* Biosynthesis of secondary metabolites (map01110)

## Modules
* Tetracenomycin C/8-demethyltetracenomycin C biosynthesis, tetracenomycin F2 => tetracenomycin C/8-demethyltetracenomycin C (M00783)

The reaction described above: tetracenomycin-B2,NADPH:oxygen oxidoreductase (8-demethyltetracenomycin-C-forming)
KEGG reaction R10954

## Enzymes
* tetracenomycin A2 monooxygenase-dioxygenase (EC 1.14.13.200)

## Orthologs
* tetracenomycin A2 monooxygenase-dioxygenase (tcmG, elmG, K15972)

## Cross-references
* RHEA: 76470
